Connective tissue growth factor (gene CTGF, UniProt O18739, BMDBP01382)

Organism: Bos taurus
Type: enzyme
General function: Involved in heparin binding
Specific function: Major connective tissue mitoattractant secreted by vascular endothelial cells. Promotes proliferation and differentiation of chondrocytes (By similarity). Mediates heparin- and divalent cation-dependent cell adhesion in many cell types including fibroblasts, myofibroblasts, endothelial and epithelial cells (By similarity). Enhances fibroblast growth factor-induced DNA synthesis (By similarity).

Associated metabolites
Heparin